UMP biosynthesis via de novo pathway in Shewanella baltica (strain OS195)

Class: Pyrimidine metabolism

Sub-pathway: (S)-dihydroorotate from bicarbonate
Step 3 of 3: Dihydroorotase, gene pyrC (Sbal195_1028), UniProt A9L3F5, EC 3.5.2.3
  (S)-dihydroorotate + H2O = N-carbamoyl-L-aspartate + H(+) [RHEA:24296]
  Cofactors: Zn(2+)
  Evidence for the pathway: by sequence model

Sub-pathway: orotate from (S)-dihydroorotate (quinone route)
Step 1 of 1: Dihydroorotate dehydrogenase (quinone), gene pyrD (Sbal195_2552), UniProt A9L4D0, EC 1.3.5.2
  (S)-dihydroorotate + a quinone = orotate + a quinol [RHEA:30187]
  Cofactors: FMN
  Location: Cell membrane; Peripheral membrane protein
  Function: Catalyzes the conversion of dihydroorotate to orotate with quinone as electron acceptor.
  Evidence for the pathway: by sequence model
